Target family: R4 family
Class: protein

Members:
regulator of G-protein signaling 1: RGS1 (regulator of G protein signaling 1)
regulator of G-protein signaling 2: RGS2 (regulator of G protein signaling 2)
regulator of G-protein signaling 3: RGS3 (regulator of G protein signaling 3)
regulator of G-protein signaling 4: RGS4 (regulator of G protein signaling 4)
regulator of G-protein signaling 5: RGS5 (regulator of G protein signaling 5)
regulator of G-protein signaling 8: RGS8 (regulator of G protein signaling 8)
regulator of G-protein signaling 13: RGS13 (regulator of G protein signaling 13)
regulator of G-protein signaling 16: RGS16 (regulator of G protein signaling 16)
regulator of G-protein signaling 18: RGS18 (regulator of G protein signaling 18)
regulator of G-protein signaling 21: RGS21 (regulator of G protein signaling 21)